Organism: Bos taurus
Type: enzyme
EC: 1.1.1.-
General function: Lipid transport and metabolism

Reactions:
Corticosterone + NADP => 11-Dehydrocorticosterone + NADPH

Pathways:
Androstenedione Metabolism (SMP0087271); Steroidogenesis (SMP0087238)

Associated metabolites:
NADP

Protein: Hydroxysteroid 11-beta-dehydrogenase 1-like protein (gene HSD11B1L, UniProt Q6Q7D1, BMDBP01286)